Regulon: HutC regulon
Organism: Acidovorax avenae subsp. citrulli AAC00-1
Source: RegPrecise 3
Regulator type: Transcription factor
Regulation mode: repressor
Size: 11 genes in 2 operons
Method: comparative genomics reconstruction; positions are relative to the first gene's start codon
Biological process: Histidine utilization
Effector: cis-Urocanic acid
Regulator family: GntR/Others
Regulator locus tag: Aave_2966
Regulog: HutC - Comamonadaceae

Regulated operons:
Operon hisX-hisY-hisZ-hutC
  Site: AACCCTGTATAGACAGCATG at -85 (score 5.1)
  hisX (Aave_2969): Putative histidine ABC transporter, periplasmic substrate-binding protein
  hisY (Aave_2968): Putative histidine ABC transporter, permease protein
  hisZ (Aave_2967): Putative histidine ABC transporter, ATP-binding protein
  hutC (Aave_2966): Histidine utilization repressor, GntR family
Operon hutH-hutU-COG5285-hutD-hutI-hutF-hutG
  Sites: CAGCCTGTATATACAAGTTG at -102 (score 5.6); TGACTTGTATATACAGGAAA at -24 (score 5.2)
  hutH (Aave_2965): Histidine ammonia-lyase (EC 4.3.1.3)
  hutU (Aave_2964): Urocanate hydratase (EC 4.2.1.49)
  COG5285 (Aave_2963): Phytanoyl-CoA dioxygenase
  hutD (Aave_2962): Conserved hypothetical protein related to histidine degradation
  hutI (Aave_2961): Imidazolonepropionase (EC 3.5.2.7)
  hutF (Aave_2960): Formiminoglutamic iminohydrolase (EC 3.5.3.13)
  hutG (Aave_2959): N-formylglutamate deformylase (EC 3.5.1.68)
